Organism: Homo sapiens

Regulation collected from pathway and interaction resources:
AR (Androgen receptor) regulates transcription of [this gene product] [HTRIdb; PMID 20610535]
NRF1 (Nuclear respiratory factor 1) induces transcription of [this gene product] [ExTRI, GOA; PMID 19674972]
hsa-miR-181b-5p targets the mRNA of [this gene product] [miRecords; PMID 18184693]
Binding partners, no direction known: ACTB [HPRD, SPIKE; PMID 8780737, 16713569]; ATXN1 [HPRD, IntAct, SPIKE; PMID 16713569, 32814053]; CHRNA4 [HPRD, SPIKE; PMID 12202488, 16713569]; DTX2 [HPRD, HuRI, IntAct, SPIKE; PMID 16189514, 25416956, 32296183, 16713569]; FAM131C [HPRD, HuRI, IntAct, SPIKE; PMID 16189514, 25416956, 32296183, 17145710]; GFI1B [HPRD, SPIKE; PMID 16713569]

Intercellular roles and location: intracellular

Target: VSNL1
Identifier: P62760
Protein name: Visinin-like protein 1